Category: LETHAL CONGENITAL CONTRACTURAL SYNDROME 3
Organism: Homo sapiens
Source: DisGeNet, disease

Members (2):
1. MYBPC1, PIP5K1C